lbp-2, Protein LBP-2 (Caenorhabditis elegans)
=============================================

Lipid-related gene in the LIPID MAPS Proteome Database (LMP008313). Gene ID 180617. UniProt Q20224.

Synonyms: CELE_F40F4.2
Alternate names: Protein LBP-2
Function: May play a role in sequestering potentially toxic fatty acids and their peroxidation products, or it may be involved in the maintenance of the impermeable lipid layer of the eggshell. {ECO:0000269 PubMed:10693745}.
Similarity: Belongs to the calycin superfamily. Fatty-acid binding protein (FABP) family. {ECO:0000305}.
Subcellular Location: Secreted {ECO:0000269 PubMed:10693745}. Note=From muscle into the perienteric fluid.
GO function: lipid binding (IEA); transporter activity (IEA)
GO component: extracellular region (IEA)
Domains: Calycin; Calycin-like; Cytosolic fatty-acid binding